3,7-dimethylquercetin 4'-O-methyltransferase
Rhea reaction RHEA:21832

Enzyme classification: EC 2.1.1.83, 3,7-dimethylquercetin 4'-O-methyltransferase
Equation: 3',4',5-trihydroxy-3,7-dimethoxyflavone + S-adenosyl-L-methionine = 3',5-dihydroxy-3,4',7-trimethoxyflavone + S-adenosyl-L-homocysteine + H(+)
Left side:
- 3',4',5-trihydroxy-3,7-dimethoxyflavone [3',4',5-trihydroxy-3,7-dimethoxyflavone(1−)]: CHEBI:77710; formula C17H13O7, charge -1; SMILES COc1cc([O-])c2c(=O)c(OC)c(-c3ccc(O)c(O)c3)oc2c1
- S-adenosyl-L-methionine [S-adenosyl-L-methionine zwitterion]: CHEBI:59789; formula C15H23N6O5S, charge 1; SMILES C[S+](CC[C@H]([NH3+])C(=O)[O-])C[C@H]1O[C@@H](n2cnc3c(N)ncnc32)[C@H](O)[C@@H]1O
Right side:
- 3',5-dihydroxy-3,4',7-trimethoxyflavone [3',5-dihydroxy-3,4',7-trimethoxyflavone(1−)]: CHEBI:77770; formula C18H15O7, charge -1; SMILES COc1cc([O-])c2c(=O)c(OC)c(-c3ccc(OC)c(O)c3)oc2c1
- S-adenosyl-L-homocysteine [S-adenosyl-L-homocysteine zwitterion]: CHEBI:57856; formula C14H20N6O5S, charge 0; SMILES Nc1ncnc2c1ncn2[C@@H]1O[C@H](CSCC[C@H]([NH3+])C(=O)[O-])[C@@H](O)[C@H]1O
- H(+) [hydron]: CHEBI:15378; formula H, charge 1; SMILES [H+]
Reaction SMILES (left to right): COC1=C(C2=CC(O)=C(O)C=C2)OC2=C(C1=O)/C([O-])=C\C(OC)=C/2.C[S+](CC[C@H]([NH3+])C(=O)[O-])C[C@H]1O[C@@H](N2C=NC3=C2N=CN=C3N)[C@H](O)[C@@H]1O>>COC1=CC([O-])=C2C(=O)/C(OC)=C(/C3=CC(O)=C(OC)C=C3)OC2=C1.NC1=NC=NC2=C1N=CN2[C@@H]1O[C@H](CSCC[C@H]([NH3+])C(=O)[O-])[C@@H](O)[C@H]1O.[H+]
Status: approved, chemically balanced.
Gene Ontology function: GO:0030758 3,7-dimethylquercitin 4'-O-methyltransferase activity
Cross-references: MetaCyc 2.1.1.83-RXN; KEGG R03456

Literature: PMID:3994394, PMID:3994393
